MNXR182031: quinone reductase

Reaction: NADH + H(+) + 2-methoxy-6-all-trans-nonaprenyl-1,4-benzoquinone = NAD(+) + 2-methoxy-6-(all-trans-nonaprenyl)benzene-1,4-diol
Mass and charge balanced.
EC numbers: 1.6.5.2 (NAD(P)H dehydrogenase (quinone))

The same reaction in each source database:
- ModelSEED rxn36791 (quinone reductase; DT-diaphorase; NAD(P)H dehydrogenase; NAD(P)H dehydrogenase (quinone); NAD(P)H menadione reductase; NAD(P)H-quinone dehydrogenase; NAD(P)H-quinone oxidoreductase; NAD(P)H2 dehydrogenase (quinone); NAD(P)H: (quinone-acceptor)oxidoreductase; NAD(P)H: menadione oxidoreductase; NAD(P)H:(quinone-acceptor) oxidoreductase; NAD(P)H:quinone oxidoreductase; NADH-menadione reductase; NQO1; NQOR-RXN.c.metaexp.CPD-11661_CPD-9870_NAD_NADH; QR1; dehydrogenase, reduced nicotinamide adenine dinucleotide (phosphate, quinone); diaphorase; flavoprotein NAD(P)H-quinone reductase; menadione oxidoreductase; menadione reductase; naphthoquinone reductase; p-benzoquinone reductase; phylloquinone reductase; reduced NAD(P)H dehydrogenase; reduced nicotinamide-adenine dinucleotide (phosphate) dehydrogenase; viologen accepting pyridine nucleotide oxidoreductase; vitamin K reductase; vitamin-K reductase): NADH + H+ + 2-nonaprenyl-6-methoxy-1,4-benzoquinone = NAD + 2-methoxy-6-all trans-nonaprenyl-2-methoxy-1,4-benzoquinol
- ModelSEED rxn36865 (quinone reductase; DT-diaphorase; NAD(P)H dehydrogenase; NAD(P)H dehydrogenase (quinone); NAD(P)H menadione reductase; NAD(P)H-quinone dehydrogenase; NAD(P)H-quinone oxidoreductase; NAD(P)H2 dehydrogenase (quinone); NAD(P)H: (quinone-acceptor)oxidoreductase; NAD(P)H: menadione oxidoreductase; NAD(P)H:(quinone-acceptor) oxidoreductase; NAD(P)H:quinone oxidoreductase; NADH-menadione reductase; NQO1; NQOR-RXN.d.metaexp.CPD-11661_CPD-9870_NAD_NADH; QR1; dehydrogenase, reduced nicotinamide adenine dinucleotide (phosphate, quinone); diaphorase; flavoprotein NAD(P)H-quinone reductase; menadione oxidoreductase; menadione reductase; naphthoquinone reductase; p-benzoquinone reductase; phylloquinone reductase; reduced NAD(P)H dehydrogenase; reduced nicotinamide-adenine dinucleotide (phosphate) dehydrogenase; viologen accepting pyridine nucleotide oxidoreductase; vitamin K reductase; vitamin-K reductase): NADH + H+ + 2-nonaprenyl-6-methoxy-1,4-benzoquinone = NAD + 2-methoxy-6-all trans-nonaprenyl-2-methoxy-1,4-benzoquinol
